NLRX1: innate immunity interactions
Curated in InnateDB. Organism: Homo sapiens.

Complex of 11 interactors (physical association). anti tag coimmunoprecipitation, epithelial cell, embryonic kidney cell line, PMID 21903422
Complex of 6 interactors (physical association). anti tag coimmunoprecipitation, epithelial cell, embryonic kidney cell line, PMID 21903422
IKBKB interacts with NLRX1 (physical association). anti tag coimmunoprecipitation, epithelial cell, embryonic kidney cell line, PMID 21703539; affinity chromatography technology, PMID 21703539
IKBKG interacts with NLRX1 (physical association). anti tag coimmunoprecipitation, epithelial cell, embryonic kidney cell line, PMID 21703539; affinity chromatography technology, PMID 21703539
MAVS physically interacts with NLRX1 (physical interaction). anti tag coimmunoprecipitation, kidney cell line, PMID 18200010
NLRX1 interacts with CHUK (physical association). anti tag coimmunoprecipitation, epithelial cell, embryonic kidney cell line, PMID 21703539
TRAF3 interacts with NLRX1 (physical association). anti tag coimmunoprecipitation, epithelial cell, embryonic kidney cell line, PMID 21703539; affinity chromatography technology, PMID 21703539
TRAF6 interacts with NLRX1 (physical association). anti tag coimmunoprecipitation, epithelial cell, embryonic kidney cell line, PMID 21703539; affinity chromatography technology, PMID 21703539
TUFM interacts with NLRX1 (physical association). anti tag coimmunoprecipitation, epithelial cell, embryonic kidney cell line, PMID 22749352
UQCRC2 interacts with NLRX1 (physical association). anti tag coimmunoprecipitation, kidney cell line, PMID 19692591